Reaction: H+ + NADPH + 2-Oxohexanoate <-> NADP+ + D-2-Hydroxycaproate (SABIO-RK)

Enterococcus faecium: With NAD(+) or NADP(+) as acceptor (EC 1.1.1), vanH (Q05709). Source: Molecular basis for vancomycin resistance in Enterococcus faecium BM4147: biosynthesis of a depsipeptide peptidoglycan precursor by vancomycin resistance proteins VanH and VanA (PMID 1931965).
  NADPH + 2-Oxohexanoate + H+ => D-2-Hydroxycaproate + NADP+; rate law Michaelis-Menten; recombinant; pH 5.6; kcat 2.4 s^-1, Km(2-Oxohexanoate) 0.02 M, concentration(2-Oxohexanoate) 0.004 to 0.08 M, kcat/Km(2-Oxohexanoate) 120 M^-1 s^-1